Organism: Lactobacillus reuteri JCM 1112
Source: RegPrecise 3
Regulator type: Transcription factor
Regulation mode: repressor
Size: 4 genes in 2 operons
Method: comparative genomics reconstruction; positions are relative to the first gene's start codon

Regulated operons:
- malT2-nplT. Site: AAAAGTAAACGGTTGCTAAT at -115 (score 5). Genes: malT2 (LAR_1508): Predicted maltose/maltodextrin permease; nplT (LAR_1507): Neopullulanase (EC 3.2.1.135).
- nplT-malT2. Site: TTAAGTAAACGTTTACATTA at -69 (score 6.1). Genes: nplT (LAR_0078): Neopullulanase (EC 3.2.1.135); malT2 (LAR_0079): Predicted maltose/maltodextrin permease.

Regulon: MalR3 regulon
Biological process: Maltose utilization; Maltodextrin utilization
Effector: Maltose
Regulator family: LacI
Regulator locus tag: LAR_0083
Regulog: MalR3 - Lactobacillaceae
